Organism: Homo sapiens
Source: UniProt family, family

Members (2):
- ZPBP, ZPBP2

Category: Zona pellucida-binding protein Sp38